Ortholog: two-component system, sensor histidine kinase and response regulator
KEGG ortholog K11527
EC: 2.7.13.3

[Functional classification]
  KEGG Orthology (KO) > Brite Hierarchies > Protein families: metabolism > Protein kinases
  KEGG Orthology (KO) > Brite Hierarchies > Protein families: signaling and cellular processes > Two-component system
  Enzymes > 2. Transferases > 2.7  Transferring phosphorus-containing groups > 2.7.13  Protein-histidine kinases > 2.7.13.3  histidine kinase
  Protein kinases > Histidine kinases > Other
  Two-component system > Other families > Unclassified

[Genes in model organisms]
  Synechocystis sp. PCC 6803: sll1228, sll1229, sll1905, slr2098, slr2099

[Cross-references]
  GO: 0000155 0000156
